Reactions with no subsystem in an organism that the file does not name (part 1 of 4)
Subsystem of OptFlux repository model iJP962, a genome-scale metabolic model of an organism that the file does not name. It holds 850 reactions and 726 genes.

1. P1,P4-Bis(5'-nucleosyl)-tetraphosphate nucleotidebisphosphohydrolase (RR00090)
   P1,P4-Bis(5'-adenosyl) tetraphosphate + H2O ⇌ 2 H+ + 2 ADP  (cytosol)
   Genes: PP0399

2. (S)-Hydroxydecanoyl-CoA hydro-lyase (RR04090)
   (S)-Hydroxydecanoyl-CoA ⇌ trans-Dec-2-enoyl-CoA + H2O  (cytosol)
   Genes: PP2136 or PP4066 or PP1412 or PP1845 or PP4030

3. (S)-3-Hydroxytetradecanoyl-CoA:NAD+ oxidoreductase (RR09712)
   NAD+ + (S)-3-Hydroxytetradecanoyl-CoA ⇌ 3-Oxotetradecanoyl-CoA + H+ + NADH  (cytosol)
   Genes: PP2136 or PP2047 or PP0302 or PP2214

4. Lauroyl-CoA:acetyl-CoA C-acyltransferase (RR09715)
   Acetyl-CoA + Lauroyl-CoA ⇌ 3-Oxotetradecanoyl-CoA + CoA  (cytosol)
   Genes: PP2137 or PP3280

5. (2S,3R)-3-Hydroxybutane-1,2,3-tricarboxylate pyruvate-lyase (RR00220)
   (2S,3R)-3-Hydroxybutane-1,2,3-tricarboxylate ⇌ Succinate + Pyruvate  (cytosol)
   Genes: PP2334

6. (2-Aminoethyl)phosphonate:pyruvate aminotransferase (RR02311)
   (2-Aminoethyl)phosphonate + Pyruvate ⇌ L-Alanine + Phosphonoacetaldehyde  (cytosol)
   Genes: PP2209

7. L-Alanine:3-oxopropanoate aminotransferase (RR02333)
   (S)-Methylmalonate semialdehyde + L-Alanine ⇌ Pyruvate + L-3-Amino-isobutanoate + H+  (cytosol)
   Genes: PP0596

8. 4-Hydroxybenzoate + Pyruvate >=< Chorismate (RR03636)
   Pyruvate + 4-Hydroxybenzoate ⇌ Chorismate  (cytosol)
   Genes: PP5317

9. Chorismate pyruvate-lyase (amino-accepting) (IR00633)
   Chorismate + L-Glutamine → Anthranilate + Pyruvate + H+ + L-Glutamate  (cytosol)
   Genes: PP0420 and PP0417

10. L-Alanine:2-oxoglutarate aminotransferase (RR00124)
   L-Alanine + 2-Oxoglutarate ⇌ Pyruvate + L-Glutamate  (cytosol)
   Genes: PP1872

11. Pyruvate:carbon-dioxide ligase (ADP-forming) (RR00181)
   HCO3- + Pyruvate + ATP ⇌ Orthophosphate + Oxaloacetate + H+ + ADP  (cytosol)
   Genes: PP5437 and PP5348

12. L-Aspartate:2-oxoglutarate aminotransferase (RR00191)
   2-Oxoglutarate + L-Aspartate ⇌ Oxaloacetate + L-Glutamate  (cytosol)

13. L-Valine:2-oxoglutarate aminotransferase (RR00767)
   L-Valine + 2-Oxoglutarate ⇌ 3-Methyl-2-oxobutanoate + L-Glutamate  (cytosol)
   Genes: PP3511

14. 5-Amino-2-oxopentanoate:2-oxoglutarate aminotransferase (RR01849)
   L-Histidinol phosphate + 2-Oxoglutarate ⇌ L-Glutamate + 3-(Imidazol-4-yl)-2-oxopropyl phosphate  (cytosol)
   Genes: PP0967

15. N-Succinyl-L-2,6-diaminoheptanedioate:2-ocoglytarateamino-transferase (RR04012)
   2-Oxoglutarate + N-Succinyl-LL-2,6-diaminoheptanedioate ⇌ N-Succinyl-2-L-amino-6-oxoheptanedioate + L-Glutamate  (cytosol)
   Genes: PP1588

16. UNK3 (RR04241)
   2-keto-4-methylthiobutyrate + L-Glutamate ⇌ L-Methionine + 2-Oxoglutarate  (cytosol)
   Genes: PP3590 or PP1972

17. 2,5-Dioxopentanoate:NADP+ 5-oxidoreductase (RR00129)
   2,5-Dioxopentanoate + NADP+ + H2O ⇌ 3 H+ + NADPH + 2-Oxoglutarate  (cytosol)

18. Isocitrate:NADP+ oxidoreductase (decarboxylating) (RR00131)
   Isocitrate + NADP+ ⇌ NADPH + 2-Oxoglutarate + CO2  (cytosol)
   Genes: PP4012 and PP4011

19. L-2,4-diaminobutyrate:2-ketoglutarate 4-aminotransferase, PvdH (RR09897)
   L-2,4-Diaminobutanoate + 2-Oxoglutarate ⇌ L-Aspartate 4-semialdehyde + L-Glutamate  (cytosol)
   Genes: PP4223 and PP2800

20. Tetrahydrofolate:L-glutamate gamma-ligase (ADP-forming) (RR00595)
   ATP + Tetrahydrofolate + L-Glutamate ⇌ Tetrahydrofolyl-[Glu](2) + Orthophosphate + 2 H+ + ADP  (cytosol)
   Genes: PP1997

21. glutamate dehydrogenase (NADP) (RR04305)
   L-Glutamate + NADP+ + H2O ⇌ H+ + NADPH + NH4+ + 2-Oxoglutarate  (cytosol)
   Genes: PP0675

22. 4-Aminobutanoate:2-oxoglutarate aminotransferase (RR03774)
   4-Aminobutanoate + 2-Oxoglutarate ⇌ Succinate semialdehyde + L-Glutamate  (cytosol)
   Genes: PP0214

23. 3-Aminopropanoate:2-oxoglutarate aminotransferase (RR00563)
   2-Oxoglutarate + beta-Alanine ⇌ 3-Oxopropanoate + L-Glutamate  (cytosol)
   Genes: PP0214

24. 3-Phosphoserine:2-oxoglutarate aminotransferase (RR02325)
   2-Oxoglutarate + O-Phospho-L-serine ⇌ L-Glutamate + 3-Phosphonooxypyruvate  (cytosol)
   Genes: PP1768

25. L-Phenylalanine:2-oxoglutarate aminotransferase (RR00397)
   L-Phenylalanine + 2-Oxoglutarate ⇌ Phenylpyruvate + L-Glutamate  (cytosol)
   Genes: PP1972 or PP3590 or PP0967

26. L-Tyrosine:2-oxoglutarate aminotransferase (RR00432)
   L-Tyrosine + 2-Oxoglutarate ⇌ 3-(4-Hydroxyphenyl)pyruvate + L-Glutamate  (cytosol)
   Genes: PP1972 or PP3590 or PP0967

27. L-Leucine:2-oxoglutarate aminotransferase (RR00710)
   L-Leucine + 2-Oxoglutarate ⇌ 4-Methyl-2-oxopentanoate + L-Glutamate  (cytosol)
   Genes: PP3511

28. L-Isoleucine:2-oxoglutarate aminotransferase (RR01210)
   L-Isoleucine + 2-Oxoglutarate ⇌ (S)-3-Methyl-2-oxopentanoate + L-Glutamate  (cytosol)
   Genes: PP3511

29. O-Phospho-4-hydroxy-L-threonine:2-oxoglutarate aminotransferase (RR02629)
   O-Phospho-4-hydroxy-L-threonine + 2-Oxoglutarate ⇌ 2-Oxo-3-hydroxy-4-phosphobutanoate + L-Glutamate  (cytosol)
   Genes: PP1768

30. N2-Acetyl-L-ornithine:L-glutamate N-acetyltransferase (RR01271)
   N2-Acetyl-L-ornithine + L-Glutamate ⇌ N-Acetyl-L-glutamate + L-Ornithine  (cytosol)
   Genes: PP1346

31. Carbamoyl-phosphate:L-ornithine carbamoyltransferase (RR03649)
   Carbamoyl phosphate + L-Ornithine ⇌ Orthophosphate + H+ + L-Citrulline  (cytosol)
   Genes: (PP1079) or (PP1000)

32. L-Citrulline:L-aspartate ligase (AMP-forming) (IR03797)
   ATP + L-Citrulline + L-Aspartate → Pyrophosphate + AMP + H+ + N-(L-Arginino)succinate  (cytosol)
   Genes: PP1088

33. N-(L-Argininosuccinate) arginie-lyase (RR00706)
   N-(L-Arginino)succinate ⇌ L-Arginine + Fumarate  (cytosol)
   Genes: PP0184

34. Succinyl-CoA:L-arginine N2-succinyltransferase (RR00508)
   L-Arginine + Succinyl-CoA ⇌ N2-Succinyl-L-arginine + H+ + CoA  (cytosol)
   Genes: (PP4479) or (PP4480)

35. N2-Succinyl-L-arginine +h+ >=< N2-Succinyl-L-ornithine + CO2 + 2 NH4 (IR02335)
   N2-Succinyl-L-arginine + 2 H+ + 2 H2O → N2-Succinyl-L-ornithine + 2 NH4+ + CO2  (cytosol)
   Genes: PP4477

36. Arginyl-tRNA synthetase (IR09917)
   L-Arginine + ATP + tRNA(Arg) → Pyrophosphate + AMP + L-Arginyl-tRNA(Arg)  (cytosol)
   Genes: PP5089

37. Protein synthesis (PPU) (IR10389)
   332 L-Valyl-tRNA(Val) + 251 L-Asparaginyl-tRNA(Asn) + 57 L-Tryptophanyl-tRNA(Trp) + 14 N-formyl-L-Methionyl-tRNA (fMet) + 617 L-Alanyl-tRNA(Ala) + 139 L-Methionyl-tRNA (Met) + 517 Glycyl-tRNA(Gly) + 101 L-Histidyl-tRNA(His) + 263 L-Arginyl-tRNA(Arg) + 271 L-Lysyl-tRNA (Lys) + 205 L-Phenylalanyl-tRNA(Phe) + 91 L-Cysteinyl-tRNA(Cys) + 10606 GTP + 244 L-Prolyl-tRNA(Pro) + 10606 H2O + 251 L-Aspartyl-tRNA(Asp) + 289 L-Glutaminyl-tRNA(Gln) + 265 L-Seryl-tRNA(Ser) + 488 L-Leucyl-tRNA(Leu) + 289 L-Glutamyl-tRNA(Glu) + 148 L-Tyrosyl-tRNA(Tyr) + 260 L-Threonyl-tRNA(Thr) + 211 L-Isoleucyl-tRNA(Ile) → 14 Formate + 211 tRNA(Ile) + 263 tRNA(Arg) + 139 tRNA(Met) + 244 tRNA(Pro) + 332 tRNA(Val) + 265 tRNA(Ser) + 14 tRNA (fMet) + 251 tRNA(Asp) + 15909 H+ + 10606 GDP + 205 tRNA(Phe) + 289 tRNA (Glu) + 101 tRNA(His) + 488 tRNA(Leu) + Protein (PPU) + 91 tRNA(Cys) + 10606 Orthophosphate + 617 tRNA(Ala) + 517 tRNA(Gly) + 57 tRNA(Trp) + 148 tRNA(Tyr) + 260 tRNA(Thr) + 271 tRNA(Lys) + 289 tRNA (Gln) + 251 tRNA(Asn)  (cytosol)

38. Formaldehyde:formaldehyde oxidoreductase (RR00338)
   2 Formaldehyde + H2O ⇌ Formate + H+ + Methanol  (cytosol)

39. Formate:NAD+ oxidoreductase (IR00275)
   Formate + NAD+ → NADH + CO2  (cytosol)
   Genes: (PP0490 and PP0491) or (PP2186 and PP2185 and PP2184 and PP2183)

40. GAR transformylase-T (IR08911)
   Formate + ATP + 5'-Phosphoribosylglycinamide → Orthophosphate + H+ + ADP + 5'-Phosphoribosyl-N-formylglycinamide  (cytosol)
   Genes: PP1457

41. 10-Formyltetrahydrofolate:5'-phosphoribosylglycinamideformyltransferase (RR02406)
   10-Formyltetrahydrofolate + 5'-Phosphoribosylglycinamide ⇌ H+ + Tetrahydrofolate + 5'-Phosphoribosyl-N-formylglycinamide  (cytosol)
   Genes: PP1664

42. glycine synthase (RR00772)
   NAD+ + Tetrahydrofolate + Glycine ⇌ 5,10-Methylenetetrahydrofolate + NH4+ + NADH + CO2  (cytosol)
   Genes: (PP0986 and PP0988 and PP4187) or (PP5192 and PP5194 and PP4187)

43. 5,10-Methylenetetrahydrofolate:glycine hydroxymethyltransferase (RR00598)
   5,10-Methylenetetrahydrofolate + Glycine + H2O ⇌ L-Serine + Tetrahydrofolate  (cytosol)
   Genes: (PP0671) or (PP0322)

44. L-Serine + Acetyl-CoA >=< O-Acetyl-L-serine + CoA (IR00325)
   L-Serine + Acetyl-CoA → O-Acetyl-L-serine + CoA  (cytosol)
   Genes: PP0228 or PP0840

45. O3-Acetyl-L-serine acetate-lyase (adding hydrogen sulfide) (IR00555)
   O-Acetyl-L-serine + Hydrogen sulfide → L-Cysteine + Acetate + H+  (cytosol)
   Genes: (PP4571) or (PP1654)

46. Acetate:CoA ligase (AMP-forming) (IR03548)
   Acetate + ATP + CoA → Pyrophosphate + AMP + Acetyl-CoA  (cytosol)
   Genes: PP4702 or PP4487 or PP2213

47. Hexanoyl-CoA:acetyl-CoA C-acyltransferase (RR04093)
   Acetyl-CoA + Hexanoyl-CoA ⇌ 3-Oxooctanoyl-CoA + CoA  (cytosol)
   Genes: PP2137 or PP3280

48. (S)-Hydroxyoctanoyl-CoA:NAD+ oxidoreductase (RR04091)
   NAD+ + (S)-Hydroxyoctanoyl-CoA ⇌ 3-Oxooctanoyl-CoA + H+ + NADH  (cytosol)
   Genes: PP2136 or PP2047 or PP0302 or PP2214

49. Acetyl-CoA:acetyl-CoA C-acetyltransferase (RR00739)
   Acetyl-CoA + Butanoyl-CoA ⇌ 3-Oxohexanoyl-CoA + CoA  (cytosol)
   Genes: PP2137 or PP3280

50. (S)-Hydroxyhexanoyl-CoA:NAD+ oxidoreductase (RR04094)
   NAD+ + (S)-Hydroxyhexanoyl-CoA ⇌ 3-Oxohexanoyl-CoA + H+ + NADH  (cytosol)
   Genes: PP2136 or PP2047 or PP0302 or PP2214

51. Acetyl-CoA:orthophosphate acetyltransferase (RR03546)
   Acetyl-CoA + Orthophosphate ⇌ Acetyl phosphate + CoA  (cytosol)
   Genes: PP0774

52. Myristoyl-CoA:acetylCoA C-myristoyltransferase (RR02237)
   Acetyl-CoA + Tetradecanoyl-CoA ⇌ 3-Oxopalmitoyl-CoA + CoA  (cytosol)
   Genes: PP2137 or PP3280

53. (S)-3-Hydroxyhexadecanoyl-CoA:NAD+ oxidoreductase (RR04084)
   NAD+ + (S)-3-Hydroxyhexadecanoyl-CoA ⇌ H+ + 3-Oxopalmitoyl-CoA + NADH  (cytosol)
   Genes: PP2136 or PP2047 or PP0302 or PP2214

54. Acetyl-CoA:carbon-dioxide ligase (ADP-forming) (RR00438)
   HCO3- + Acetyl-CoA + ATP ⇌ Orthophosphate + H+ + Malonyl-CoA + ADP  (cytosol)
   Genes: PP1996 and PP1607 and PP0558 and PP0559

55. MCOATA (RR04316)
   acyl carrier protein + Malonyl-CoA ⇌ CoA + Malonyl-[acyl-carrier protein]  (cytosol)
   Genes: PP1913

56. Dodecanoyl-[acyl-carrier-protein]:malonyl-[acyl-carrier-protein]  C-acyltransferase (IR09624)
   Dodecanoyl-ACP (n-C12:0ACP) + H+ + Malonyl-[acyl-carrier protein] → acyl carrier protein + 3-Oxotetradecanoyl-[acyl-carrier protein] + CO2  (cytosol)
   Genes: PP1916 or PP4175

57. 3-hydroxybutyrate-CoA-acyl carrier protein transferase (RR09730)
   CoA + (R)-3-Hydroxybutanoyl-[acyl-carrier protein] ⇌ acyl carrier protein + (R)-3-Hydroxybutanoyl-CoA  (cytosol)
   Genes: PP1408

58. (S)-3-Hydroxybutanoyl-CoA 3-epimerase (RR01873)
   (S)-3-Hydroxybutanoyl-CoA ⇌ (R)-3-Hydroxybutanoyl-CoA  (cytosol)
   Genes: PP2136

59. ACOATA (IR04322)
   Acetyl-CoA + acyl carrier protein → CoA + Acetyl-ACP  (cytosol)
   Genes: PP4175 or PP1916 or PP3303 or PP4379 or PP4545

60. Acyl-[acyl-carrier-protein]:malonyl-[acyl-carrier-protein] C-acyltransferase (decarboxylating) (IR04315)
   H+ + Malonyl-[acyl-carrier protein] + Acetyl-ACP → acyl carrier protein + CO2 + Acetoacetyl-ACP  (cytosol)
   Genes: PP3787 or PP4379 or PP4545

61. (3R)-3-Hydroxybutanoyl-[acyl-carrier protein]:NADP+ oxidoreductase (IR09641)
   H+ + NADPH + Acetoacetyl-ACP → (R)-3-Hydroxybutanoyl-[acyl-carrier protein] + NADP+  (cytosol)
   Genes: PP1914 or PP0581 or PP2783

62. (3R)-3-Hydroxybutanoyl-[acyl-carrier-protein] hydro-lyase (IR09662)
   (R)-3-Hydroxybutanoyl-[acyl-carrier protein] → But-2-enoyl-[acyl-carrier protein] + H2O  (cytosol)
   Genes: PP4147 or PP1602

63. Butyryl-[acyl-carrier protein]:malonyl-CoA C-acyltransferase(decarboxylating, oxoacyl- and enoyl-reducing and thioester-hydrolysing) (IR09631)
   But-2-enoyl-[acyl-carrier protein] + H+ + NADH → NAD+ + Butyryl-[acyl-carrier protein]  (cytosol)

64. Butyryl-[acyl-carrier protein]:malonyl-[acyl-carrier-protein]C-acyltransferase (decarboxylating) (IR09642)
   H+ + Butyryl-[acyl-carrier protein] + Malonyl-[acyl-carrier protein] → 3-Oxohexanoyl-[acyl-carrier protein] + acyl carrier protein + CO2  (cytosol)
   Genes: PP1916 or PP4175

65. (3R)-3-Hydroxyhexanoyl-[acyl-carrier-protein]:NADP+ oxidoreductase (IR09652)
   3-Oxohexanoyl-[acyl-carrier protein] + H+ + NADPH → (R)-3-Hydroxyhexanoyl-[acp] + NADP+  (cytosol)
   Genes: PP1914 or PP0581 or PP2783

66. (3R)-3-Hydroxyhexanoyl-[acyl-carrier-protein] hydro-lyase (IR09655)
   (R)-3-Hydroxyhexanoyl-[acp] → trans-Hex-2-enoyl-[acp] + H2O  (cytosol)
   Genes: PP4147 or PP1602

67. Hexanoyl-[acyl-carrier protein]:oxoacyl- and enoyl-reducing and thioester-hydrolysing) (IR09621)
   H+ + trans-Hex-2-enoyl-[acp] + NADH → NAD+ + Hexanoyl-[acyl-carrier protein]  (cytosol)

68. Hexanoyl-[acyl-carrier protein]:malonyl-[acyl-carrier-protein] C-acyltransferase (IR09620)
   H+ + Hexanoyl-[acyl-carrier protein] + Malonyl-[acyl-carrier protein] → acyl carrier protein + 3-Oxooctanoyl-[acyl-carrier protein] + CO2  (cytosol)
   Genes: PP1916 or PP4175

69. (3R)-3-Hydroxyoctanoyl-[acyl-carrier-protein]:NADP+ oxidoreductase (IR09633)
   3-Oxooctanoyl-[acyl-carrier protein] + H+ + NADPH → NADP+ + (R)-3-Hydroxyoctanoyl-[acyl-carrier protein]  (cytosol)
   Genes: PP1914 or PP0581 or PP2783

70. (3R)-3-Hydroxyoctanoyl-[acyl-carrier-protein] hydro-lyase (IR09659)
   (R)-3-Hydroxyoctanoyl-[acyl-carrier protein] → trans-Oct-2-enoyl-[acp] + H2O  (cytosol)
   Genes: PP4147 or PP1602

71. Octanoyl-[acyl-carrier protein]:malonyl-CoA C-acyltransferase(decarboxylating, oxoacyl- and enoyl-reducing and thioester-hydrolysing) (IR09658)
   H+ + trans-Oct-2-enoyl-[acp] + NADH → NAD+ + Octanoyl-[acyl-carrier protein]  (cytosol)

72. Octanoyl-[acyl-carrier protein]:malonyl-[acyl-carrier-protein]   C-acyltransferase (decarboxylating) (IR09650)
   H+ + Malonyl-[acyl-carrier protein] + Octanoyl-[acyl-carrier protein] → acyl carrier protein + 3-oxodecanoyl-ACP + CO2  (cytosol)
   Genes: PP1916 or PP4175

73. (3R)-3-Hydroxydecanoyl-[acyl-carrier-protein]:NADP+ oxidoreductase (IR09645)
   H+ + 3-oxodecanoyl-ACP + NADPH → (R)-3-Hydroxydecanoyl-[acyl-carrier protein] + NADP+  (cytosol)
   Genes: PP1914 or PP0581 or PP2783

74. (3R)-3-Hydroxydecanoyl-[acyl-carrier-protein] hydro-lyase (IR09666)
   (R)-3-Hydroxydecanoyl-[acyl-carrier protein] → trans-Dec-2-enoyl-[acyl-carrier protein] + H2O  (cytosol)
   Genes: PP4147 or PP1602

75. Decanoyl-[acyl-carrier protein]:malonyl-CoA C-acyltransferase(decarboxylating, oxoacyl- and enoyl-reducing and thioester-hydrolysing) (IR09638)
   trans-Dec-2-enoyl-[acyl-carrier protein] + H+ + NADH → NAD+ + Decanoyl-[acyl-carrier protein]  (cytosol)

76. Decanoyl-[acyl-carrier protein]:malonyl-[acyl-carrier-protein] C-acyltransferase (IR09630)
   H+ + Decanoyl-[acyl-carrier protein] + Malonyl-[acyl-carrier protein] → acyl carrier protein + 3-Oxododecanoyl-[acyl-carrier protein] + CO2  (cytosol)
   Genes: PP1916 or PP4175

77. (3R)-3-Hydroxydodecanoyl-[acyl-carrier-protein]:NADP+ oxidoreductase (IR09629)
   3-Oxododecanoyl-[acyl-carrier protein] + H+ + NADPH → (R)-3-Hydroxydodecanoyl-[acyl-carrier protein] + NADP+  (cytosol)
   Genes: PP1914 or PP0581 or PP2783

78. Phosphatidic acid synthase (PPU) (IR10374)
   9 Dodecanoyl-ACP (n-C12:0ACP) + 29 Palmitoyl-ACP (n-C16:0ACP) + 17 cis-11-octadecenoyl-acp + 6 (R)-3-Hydroxydodecanoyl-[acyl-carrier protein] + 32 cis-9-hexadecenoyl-acp + 7 (R)-3-Hydroxydecanoyl-[acyl-carrier protein] + 50 sn-Glycerol 3-phosphate → 100 acyl carrier protein + Phosphatidic acid (PPU)  (cytosol)
   Genes: PP0058 or PP1520

79. CDP-Diacylglycerol synthetase (PPU) (IR10320)
   50 CTP + 50 H+ + Phosphatidic acid (PPU) → 50 Pyrophosphate + CDPdiacylglycerol (PPU)  (cytosol)
   Genes: PP1596

80. Phosphatidylserine synthase (PPU) (IR10326)
   50 L-Serine + CDPdiacylglycerol (PPU) → 50 H+ + 50 CMP + phosphatidylserine (PPU)  (cytosol)
   Genes: PP4677

81. Phosphatidylserine decarboxylase (PPU) (IR10327)
   50 H+ + phosphatidylserine (PPU) → Phosphatidylethanolamine (PPU) + 50 CO2  (cytosol)
   Genes: PP4908

82. Biomass ppu recon (IR10370)
   18114 dTTP [cytosol] + 1000 AMP [cytosol] + 3 Succinyl-CoA [cytosol] + 140060 CTP [cytosol] + 28964 dCTP [cytosol] + 10 FAD [cytosol] + 400 NADPH [cytosol] + 28964 dGTP [cytosol] + 3000 UDPglucose [cytosol] + 1904 NAD+ [cytosol] + 5335 Pseudomonas putida LPS - common antigen [extra_organism] + 234568 Glycogen [cytosol] + 209 Cardiolipin (PPU) [cytosol] + 450 H+ [cytosol] + 86 Phosphatidylglycerol (PPU) [cytosol] + 30009 Putrescine [cytosol] + 225653 GTP [cytosol] + 18114 dATP [cytosol] + 1354 Phosphatidylethanolamine (PPU) [cytosol] + 50 Acetyl-CoA [cytosol] + 1000 Protein (PPU) [cytosol] + 190082 ATP [cytosol] + 27600 Peptidoglycan subunit of Escherichia coli [cytosol] + 6 CoA [cytosol] + Heme [cytosol] + 151176 UTP [cytosol] + 44298 5-Methyltetrahydrofolate [cytosol] + 130 NADP+ [cytosol] + 50 NADH [cytosol] → 801127 Pyrophosphate [cytosol] + 2000 Orthophosphate [cytosol] + 1000000 Biomass [cytosol]

83. Cardiolipin Synthase (PPU) (IR10323)
   CDPdiacylglycerol (PPU) + Phosphatidylglycerol (PPU) → Cardiolipin (PPU) + 50 H+ + 50 CMP  (cytosol)
   Genes: PP3264 or PP5364

84. Phosphatidylglycerol synthase (PPU) (IR10321)
   CDPdiacylglycerol (PPU) + 50 sn-Glycerol 3-phosphate → Phosphatidylglycerophosphate (PPU) + 50 H+ + 50 CMP  (cytosol)
   Genes: PP4097

85. Phosphatidylglycerol phosphate phosphatase (PPU) (IR10322)
   Phosphatidylglycerophosphate (PPU) + 50 H2O → 50 Orthophosphate + Phosphatidylglycerol (PPU)  (cytosol)
   Genes: PP0520

86. (3R)-3-Hydroxydodecanoyl-[acyl-carrier-protein] hydro-lyase (IR09648)
   (R)-3-Hydroxydodecanoyl-[acyl-carrier protein] → trans-Dodec-2-enoyl-[acyl-carrier protein] + H2O  (cytosol)
   Genes: PP4147 or PP1602

87. Dodecanoyl-[acyl-carrier protein]: malonyl-CoA C-acyltransferase(decarboxylating, oxoacyl- and enoyl-reducing andthioester-hydrolysing) (IR09622)
   trans-Dodec-2-enoyl-[acyl-carrier protein] + H+ + NADH → NAD+ + Dodecanoyl-ACP (n-C12:0ACP)  (cytosol)

88. Pseudomonas lipid A reaction 2 (IR10309)
   Pseudomonas aeruginosa Lipid A precursor + 2 Dodecanoyl-ACP (n-C12:0ACP) → Pseudomonas aeruginosa Lipid A + 2 acyl carrier protein  (cytosol)
   Genes: PP1735

89. 3-deoxy-D-manno-octulosonic acid transferase (IR09649)
   Pseudomonas aeruginosa Lipid A + CMP-3-deoxy-D-manno-octulosonate → H+ + CMP + Pseudomonas aeruginosa KDO-lipidA  (cytosol)
   Genes: PP4928

90. 3-deoxy-D-manno-octulosonic acid transferase (IR09664)
   CMP-3-deoxy-D-manno-octulosonate + Pseudomonas aeruginosa KDO-lipidA → Pseudomonas aeruginosa KDO2-lipidA + H+ + CMP  (cytosol)
   Genes: PP4928

91. heptosyltransferase I (IR09634)
   Pseudomonas aeruginosa KDO2-lipidA + ADP-L-glycero-D-manno-heptose → H+ + Pseudomonas aeruginosa LPS core precursor 1 + KDO2-lipidA + ADP  (cytosol)
   Genes: PP0342

92. heptosyltransferase II (IR09632)
   Pseudomonas aeruginosa LPS core precursor 1 + KDO2-lipidA + ADP-L-glycero-D-manno-heptose → Pseudomonas aeruginosa LPS core precursor 2 + KDO2-lipidA + H+ + ADP  (cytosol)
   Genes: PP0341

93. Pseudomonas LPS carbamoyl transferase (IR10334)
   Pseudomonas aeruginosa LPS core precursor 2 + KDO2-lipidA + Carbamoyl phosphate → Orthophosphate + Pseudomonas LPS core precursor 3 + KDO2-lipidA  (cytosol)
   Genes: PP4944

94. Pseudomonas LPS carbamoyl kinase (IR10335)
   3 ATP + Pseudomonas LPS core precursor 3 + KDO2-lipidA → Pseudomonas LPS core precursor 4 + KDO2-lipidA + 3 H+ + 3 ADP  (cytosol)
   Genes: PP0344 or PP0345

95. Pseudomonas LPS galactose transferase (IR10336)
   Pseudomonas LPS core precursor 4 + KDO2-lipidA + UDP-D-galactose → UDP + Pseudomonas LPS core precursor 5 + KDO2-lipidA + H+  (cytosol)
   Genes: PP0343

96. Pseudomonas LPS glucose 1,4-transferase (IR10337)
   Pseudomonas LPS core precursor 5 + KDO2-lipidA + UDPglucose → UDP + H+ + Pseudomonas LPS core precursor 6 + KDO2-lipidA  (cytosol)
   Genes: PP4943

97. Pseudomonas LPS alanine transferase (IR10338)
   L-Alanyl-tRNA(Ala) + Pseudomonas LPS core precursor 6 + KDO2-lipidA → Pseudomonas LPS core precursor 7 + KDO2-lipidA + tRNA(Ala)  (cytosol)

98. Alanyl-tRNA synthetase (RR09911)
   ATP + tRNA(Ala) + L-Alanine ⇌ Pyrophosphate + AMP + L-Alanyl-tRNA(Ala)  (cytosol)
   Genes: PP4474

99. Pseudomonas LPS beta-D-glucose 1,3-transferase (IR10339)
   Pseudomonas LPS core precursor 7 + KDO2-lipidA + UDPglucose → UDP + H+ + Pseudomonas LPS core precursor 8 + KDO2-lipidA  (cytosol)

100. Pseudomonas LPS glucose 1,6-transferase (IR10340)
   Pseudomonas LPS core precursor 8 + KDO2-lipidA + UDPglucose → UDP + Pseudomonas LPS core precursor 9 + KDO2-lipidA + H+  (cytosol)

101. Pseudomonas UDP-3-O-(acyl)glucosamine acyltransferase (IR09654)
   UDP-3-O-(3OH-C10:0)-D-glucosamine + (R)-3-Hydroxydodecanoyl-[acyl-carrier protein] → acyl carrier protein + UDP-2-NH-(3OH-C12:0),3-O-(3OH-C10:0)glucosamine  (cytosol)
   Genes: PP1601

102. UDP-sugar hydrolase (IR09640)
   UDP-2-NH-(3OH-C12:0),3-O-(3OH-C10:0)glucosamine + H2O → Pseudomonas aeruginosa Lipid X + 2 H+ + UMP  (cytosol)
   Genes: PP2902

103. UDPMurAc(oyl-L-Ala-D-gamma-Glu-L-Lys-D-Ala-D-Ala):undecaprenyl-phosphate phospho-N-acetylmuramoyl-pentapeptide-transferase (RR03019)
   Undecaprenyl phosphate + UDP-N-acetylmuramoyl-L-alanyl-D-glutamyl-6-carboxy-L-lysyl-D-alanyl-D-alanine ⇌ Undecaprenyl-diphospho-N-acetylmuramoyl-L-alanyl-D-glutamyl-meso-2,6-diaminopimeloyl-D-alanyl-D-alanine + UMP  (cytosol)
   Genes: PP1334

104. UMP:pyrophosphate phosphoribosyltransferase (RR00617)
   Pyrophosphate + UMP ⇌ Uracil + 5-Phospho-alpha-D-ribose 1-diphosphate  (cytosol)
   Genes: PP0746 or PP4997

105. IMP:pyrophosphate phosphoribosyltransferase (RR03588)
   Pyrophosphate + IMP ⇌ Hypoxanthine + 5-Phospho-alpha-D-ribose 1-diphosphate  (cytosol)
   Genes: PP0747

106. N-(5-Phospho-D-ribosyl)anthranilate:pyrophosphatephosphoribosyl-transferase (RR00695)
   Pyrophosphate + N-(5-Phospho-D-ribosyl)anthranilate ⇌ Anthranilate + 5-Phospho-alpha-D-ribose 1-diphosphate  (cytosol)
   Genes: PP0421

107. ATP:D-ribose-5-phosphate pyrophosphotransferase (RR00674)
   ATP + D-Ribose 5-phosphate ⇌ AMP + H+ + 5-Phospho-alpha-D-ribose 1-diphosphate  (cytosol)
   Genes: PP0722

108. Orotidine-5'-phosphate:pyrophosphate phosphoribosyltransferase (RR01048)
   Pyrophosphate + Orotidine 5'-phosphate ⇌ Orotate + 5-Phospho-alpha-D-ribose 1-diphosphate  (cytosol)
   Genes: PP5291

109. XMP:pyrophosphate phosphoribosyltransferase (RR01180)
   Pyrophosphate + Xanthosine 5'-phosphate ⇌ Xanthine + 5-Phospho-alpha-D-ribose 1-diphosphate  (cytosol)
   Genes: PP0747

110. 1-(5-Phospho-D-ribosyl)-ATP:pyrophosphate phosphoribosyl-transferase (RR00693)
   Pyrophosphate + Phosphoribosyl-ATP ⇌ ATP + 5-Phospho-alpha-D-ribose 1-diphosphate  (cytosol)
   Genes: PP0965

111. 1-(5'-Phosphoribosyl)-5-amino-4-imidazolecarboxamide:pyrophosphatephosphoribosyltransferase (RR02442)
   Pyrophosphate + 1-(5'-Phosphoribosyl)-5-amino-4-imidazolecarboxamide ⇌ 5-Phospho-alpha-D-ribose 1-diphosphate + 5-Amino-4-imidazolecarboxyamide  (cytosol)
   Genes: PP4266

112. AMP:pyrophosphate phosphoribosyltransferase (RR03512)
   Pyrophosphate + AMP ⇌ Adenine + 5-Phospho-alpha-D-ribose 1-diphosphate  (cytosol)
   Genes: PP4266

113. GMP:pyrophosphate phosphoribosyltransferase (RR00779)
   Pyrophosphate + GMP ⇌ Guanine + 5-Phospho-alpha-D-ribose 1-diphosphate  (cytosol)
   Genes: PP0747

114. Nicotinate D-ribonucleotide:pyrophosphate phosphoribosyltransferase (RR00952)
   Pyrophosphate + Nicotinate D-ribonucleotide ⇌ H+ + Nicotinate + 5-Phospho-alpha-D-ribose 1-diphosphate  (cytosol)
   Genes: PP4868

115. 5-Phosphoribosylamine:pyrophosphate phosphoribosyltransferase(glutamate-amidating) (R) (IR05071)
   L-Glutamine + 5-Phospho-alpha-D-ribose 1-diphosphate + H2O → Pyrophosphate + 5-Phosphoribosylamine + L-Glutamate  (cytosol)
   Genes: PP2000

116. L-Glutamate racemase (RR00126)
   L-Glutamate ⇌ D-Glutamate  (cytosol)
   Genes: PP0736

117. UDP-N-acetylmuramoyl-L-alanine:D-glutamate ligase(ADP-forming) (IR01611)
   UDP-N-acetylmuramoyl-L-alanine + D-Glutamate + ATP → UDP-N-acetylmuramoyl-L-alanyl-D-glutamate + Orthophosphate + H+ + ADP  (cytosol)
   Genes: PP1335

118. UDP-N-acetylmuramoyl-L-alanyl-D-glutamate:meso-2,6-diaminoheptanedioate ligase (ADP-forming) (IR01614)
   meso-2,6-Diaminoheptanedioate + UDP-N-acetylmuramoyl-L-alanyl-D-glutamate + ATP → Orthophosphate + H+ + ADP + UDP-N-acetylmuramoyl-L-alanyl-D-gamma-glutamyl-meso-2,6-diaminopimelate  (cytosol)
   Genes: PP1332

119. UDP-N-acetylmuramoyl-L-alanyl-D-glutamyl-meso-2,6-diaminoheptanedioate:D-alanyl-D-alanine ligase(ADP-forming) (IR04044)
   ATP + D-Alanyl-D-alanine + UDP-N-acetylmuramoyl-L-alanyl-D-gamma-glutamyl-meso-2,6-diaminopimelate → Orthophosphate + H+ + UDP-N-acetylmuramoyl-L-alanyl-D-glutamyl-6-carboxy-L-lysyl-D-alanyl-D-alanine + ADP  (cytosol)
   Genes: PP1333

120. N2-Acetyl-L-ornithine:2-oxoglutarate aminotransferase (RR01272)
   N2-Acetyl-L-ornithine + 2-Oxoglutarate ⇌ N-Acetyl-L-glutamate 5-semialdehyde + L-Glutamate  (cytosol)
   Genes: (PP4481) or (PP0372)

121. Glutamyl-tRNA synthetase (IR04284)
   tRNA (Glu) + ATP + L-Glutamate → Pyrophosphate + AMP + L-Glutamyl-tRNA(Glu)  (cytosol)
   Genes: (PP4694) or (PP1977)

122. glutamyl-tRNA reductase (IR04285)
   L-Glutamyl-tRNA(Glu) + H+ + NADPH → tRNA (Glu) + NADP+ + (S)-4-Amino-5-oxopentanoate  (cytosol)
   Genes: PP0732

123. (S)-4-Amino-5-oxopentanoate 4,5-aminomutase (R) (IR05641)
   (S)-4-Amino-5-oxopentanoate → 5-Aminolevulinate  (cytosol)
   Genes: PP4784

124. 5-Aminolevulinate hydro-lyase(adding 5-aminolevulinate andcyclizing) (IR00028)
   2 5-Aminolevulinate → H+ + Porphobilinogen + 2 H2O  (cytosol)
   Genes: (PP2913) or (PP3322)

125. Porphobilinogen ammonia-lyase (polymerizing) (IR00059)
   4 Porphobilinogen + H2O → Hydroxymethylbilane + 4 NH4+  (cytosol)
   Genes: PP0186

126. Hydroxymethylbilane hydro-lyase(cyclizing) (IR01792)
   Hydroxymethylbilane → Uroporphyrinogen III + H2O  (cytosol)
   Genes: PP0187

127. Uroporphyrinogen-III carboxy-lyase (IR01816)
   4 H+ + Uroporphyrinogen III → 4 CO2 + Coproporphyrinogen III  (cytosol)
   Genes: PP5074

128. Coproporphyrinogen:oxygen oxidoreductase(decarboxylating) (IR01832)
   Oxygen + 2 H+ + Coproporphyrinogen III → Protoporphyrinogen IX + 2 CO2 + 2 H2O  (cytosol)
   Genes: PP0073

129. Protoporphyrinogen-IX:oxygen oxidoreductase (IR01833)
   2 Protoporphyrinogen IX + 3 Oxygen → 2 Protoporphyrin + 6 H2O  (cytosol)
   Genes: PP0189 or PP0734

130. Mg-protoporphyrin IX magnesium-lyase (IR03964)
   ATP + Protoporphyrin + Magnesium + H2O → Orthophosphate + H+ + Magnesium protoporphyrin + ADP  (cytosol)
   Genes: PP3505 and PP3506

131. Protoporphyrin ferro-lyase (IR00156)
   Protoporphyrin + Iron → Heme + 2 H+  (cytosol)
   Genes: PP0744

132. Heme O synthase (IR04282)
   trans,trans-Farnesyl diphosphate + Heme + H2O → Pyrophosphate + Heme O  (cytosol)
   Genes: PP0816 or PP0110

133. Oxygen Independent coproporphyrinogen-III oxidase (IR10021)
   2 S-Adenosyl-L-methionine + 2 NADPH + 2 ferrodoxin (oxidized form 4:2) + Coproporphyrinogen III → 2 5'-Deoxyadenosine + Protoporphyrinogen IX + 2 L-Methionine + 2 H+ + 2 CO2 + 2 NADP+ + 2 ferrodoxin (reduced form 4:2)  (cytosol)
   Genes: PP4264 or PP5101

134. Methionyl-tRNA synthetase (IR09973)
   tRNA(Met) + ATP + L-Methionine → Pyrophosphate + AMP + L-Methionyl-tRNA (Met)  (cytosol)
   Genes: PP1097

135. ATP:L-methione S-adenosyltransferase (R) (IR07876)
   ATP + L-Methionine + H2O → S-Adenosyl-L-methionine + Pyrophosphate + Orthophosphate  (cytosol)
   Genes: PP4967

136. S-Adenosyl-L-methionine:8-amino-7-oxononanoate aminotransferase (RR01841)
   8-Amino-7-oxononanoate + S-Adenosyl-L-methionine ⇌ 7,8-Diaminononanoate + S-Adenosyl-4-methylthio-2-oxobutanoate  (cytosol)
   Genes: PP4984

137. 7,8-Diaminononanoate:carbon-dioxide cyclo-ligase (RR01805)
   ATP + 7,8-Diaminononanoate + CO2 ⇌ Orthophosphate + 3 H+ + Dethiobiotin + ADP  (cytosol)
   Genes: PP0366

138. dethiobiotin:sulfur sulfurtransferase (IR10369)
   2 S-Adenosyl-L-methionine + Sulfur + Dethiobiotin → 2 5'-Deoxyadenosine + 2 L-Methionine + Biotin  (cytosol)
   Genes: PP0362

139. Methionyl-tRNA synthetase (fMet) (IR10386)
   ATP + tRNA (fMet) + L-Methionine → Pyrophosphate + AMP + L-Methionyl-tRNA (fMet)  (cytosol)
   Genes: PP1097

140. 10-Formyltetrahydrofolate:L-methionyl-tRNA N-formyltransferase (IR10385)
   10-Formyltetrahydrofolate + L-Methionyl-tRNA (fMet) → N-formyl-L-Methionyl-tRNA (fMet) + Tetrahydrofolate  (cytosol)
   Genes: PP0067

141. 10-Formyltetrahydrofolate:5'-phosphoribosyl-5-amino-4-imidazolecarboxamide formyltransferase (RR02500)
   10-Formyltetrahydrofolate + 1-(5'-Phosphoribosyl)-5-amino-4-imidazolecarboxamide ⇌ Tetrahydrofolate + 1-(5'-Phosphoribosyl)-5-formamido-4-imidazolecarboxamide  (cytosol)
   Genes: PP4822

142. 5,6,7,8-Tetrahydrofolate:NADP+ oxidoreductase (RR00592)
   Tetrahydrofolate + NADP+ ⇌ Dihydrofolate + H+ + NADPH  (cytosol)
   Genes: PP5132

143. Dihydrofolate:NADP+ oxidoreductase (RR01237)
   Dihydrofolate + NADP+ ⇌ Folic acid + NADPH  (cytosol)
   Genes: PP5132

144. IMP 1,2-hydrolase (decyclizing) (R) (IR07961)
   1-(5'-Phosphoribosyl)-5-formamido-4-imidazolecarboxamide → IMP + H2O  (cytosol)
   Genes: PP4822

145. IMP:NAD+ oxidoreductase (IR03586)
   NAD+ + IMP + H2O → H+ + NADH + Xanthosine 5'-phosphate  (cytosol)
   Genes: PP1031

146. Xanthosine-5'-phosphate:L-glutamine amido-ligase (AMP-forming) (IR00781)
   ATP + L-Glutamine + Xanthosine 5'-phosphate + H2O → Pyrophosphate + AMP + GMP + 2 H+ + L-Glutamate  (cytosol)
   Genes: PP1032 or PP1842

147. L-Glutamate:ammonia ligase (ADP-forming) (IR00120)
   ATP + NH4+ + L-Glutamate → Orthophosphate + H+ + ADP + L-Glutamine  (cytosol)
   Genes: (PP5184) or (PP5046) or (PP5183) or (PP5299) or (PP4547) or (PP3148) or PP4399

148. cobyric acid synthase (IR09363)
   4 ATP + Adenosyl cobyrinate a,c diamide + 4 L-Glutamine + 4 H2O → Adenosyl cobyrinate hexaamide + 4 Orthophosphate + 8 H+ + 4 ADP + 4 L-Glutamate  (cytosol)
   Genes: PP1677

149. ATP:L-glutamate 5-phosphotransferase (IR03552)
   ATP + L-Glutamate → ADP + L-Glutamyl 5-phosphate  (cytosol)
   Genes: PP0691

150. L-Glutamate-5-semialdehyde:NADP+ 5-oxidoreductase (phosphorylationg) (RR01902)
   L-Glutamate 5-semialdehyde + Orthophosphate + NADP+ ⇌ H+ + NADPH + L-Glutamyl 5-phosphate  (cytosol)
   Genes: PP4811

151. Tetrahydrofolate:L-glutamate gamma-ligase (ADP-forming) (IR01238)
   ATP + L-Glutamate + Dihydropteroate → Dihydrofolate + Orthophosphate + ADP  (cytosol)
   Genes: PP1997

152. L-Glutamate:L-cysteine gamma-ligase (ADP-forming) (IR00552)
   L-Cysteine + ATP + L-Glutamate → Orthophosphate + gamma-L-Glutamyl-L-cysteine + H+ + ADP  (cytosol)
   Genes: PP0243

153. gamma-L-Glutamyl-L-cysteine:glycine ligase (ADP-forming) (IR03577)
   ATP + gamma-L-Glutamyl-L-cysteine + Glycine → Orthophosphate + H+ + ADP + Glutathione  (cytosol)
   Genes: PP4993

154. NADPH:oxidized-glutathione oxidoreductase (RR00082)
   2 Glutathione + NADP+ ⇌ Oxidized glutathione + H+ + NADPH  (cytosol)
   Genes: PP3819

155. (R)-S-Lactoylglutathione methylglyoxal-lyase (isomerizing) (RR01452)
   (R)-S-Lactoylglutathione ⇌ Methylglyoxal + Glutathione  (cytosol)
   Genes: PP3766

156. Glutathione:hydrogen-peroxide oxidoreductase (IR00138)
   H2O2 + 2 Glutathione → Oxidized glutathione + 2 H2O  (cytosol)
   Genes: (PP1874) or (PP0777) or (PP1686)

157. Glutathione + H2O >=< Cys-Gly + L-Glutamate (IR03576)
   Glutathione + H2O → Cys-Gly + L-Glutamate  (cytosol)
   Genes: (PP4659) or (PP3535)

158. Acetyl-CoA:L-glutamate N-acetyltransferase (IR00125)
   Acetyl-CoA + L-Glutamate → N-Acetyl-L-glutamate + H+ + CoA  (cytosol)
   Genes: (PP5185) or (PP1346)

159. ATP:N-acetyl-L-glutamate 5-phosphotransferase (IR01527)
   N-Acetyl-L-glutamate + ATP → N-Acetyl-L-glutamate 5-phosphate + ADP  (cytosol)
   Genes: PP5289

160. N-Acetyl-L-glutamate-5-semialdehyde:NADP+ 5-oxidoreductase(phosphrylating) (RR01988)
   N-Acetyl-L-glutamate 5-semialdehyde + Orthophosphate + NADP+ ⇌ N-Acetyl-L-glutamate 5-phosphate + H+ + NADPH  (cytosol)
   Genes: (PP3633) or (PP0432)

161. membrane alanyl aminopeptidase (IR00556)
   Cys-Gly + H2O → L-Cysteine + Glycine  (cytosol)
   Genes: PP2017

162. L-Threonine acetaldehyde-lyase (RR00446)
   L-Threonine ⇌ Acetaldehyde + Glycine  (cytosol)
   Genes: PP0321 or PP0671 or PP0322

163. 5-Phospho-D-ribosylamine:glycine ligase (ADP-forming) (RR02306)
   5-Phosphoribosylamine + ATP + Glycine ⇌ Orthophosphate + H+ + ADP + 5'-Phosphoribosylglycinamide  (cytosol)
   Genes: PP4823

164. 5'-Phosphoribosylglycinamide + 5,10-Methenyltetrahydrofolate +H2O >=< 5'-Phosphoribosyl-N-formylglycinamide + Tetrahydrofolate (IR02407)
   5,10-Methenyltetrahydrofolate + 5'-Phosphoribosylglycinamide + H2O → H+ + Tetrahydrofolate + 5'-Phosphoribosyl-N-formylglycinamide  (cytosol)
   Genes: PP1664

165. 5'-Phosphoribosylformylglycinamide:L-glutamine amido-ligase(ADP-forming) (IR04010)
   ATP + 5'-Phosphoribosyl-N-formylglycinamide + L-Glutamine + H2O → 2-(Formamido)-N1-(5'-phosphoribosyl)acetamidine + Orthophosphate + H+ + ADP + L-Glutamate  (cytosol)
   Genes: PP1037

166. 2-(Formamido)-N1-(5-phosphoribosyl)acetamidine cyclo-ligase(ADP-forming) (IR02345)
   ATP + 2-(Formamido)-N1-(5'-phosphoribosyl)acetamidine → Orthophosphate + 2 H+ + Aminoimidazole ribotide + ADP  (cytosol)
   Genes: PP1665

167. 1-(5-Phospho-D-ribosyl)-5-amino-4-imidazolecarboxylate carboxy-lyase (RR02346)
   H+ + 1-(5-Phospho-D-ribosyl)-5-amino-4-imidazolecarboxylate ⇌ Aminoimidazole ribotide + CO2  (cytosol)
   Genes: PP5335 and PP5336

168. 4-amino-5-hydroxymethyl-2-methylpyrimidine synthetase (IR09380)
   2 Aminoimidazole ribotide + 2 H2O → Oxygen + 2 Glycolaldehyde + 2 Orthophosphate + 2 4-Amino-5-hydroxymethyl-2-methylpyrimidine  (cytosol)
   Genes: PP4922

169. ATP:4-amino-5-hydroxymethyl-2-methylpyrimidine 5-phosphotransferase (IR02007)
   ATP + 4-Amino-5-hydroxymethyl-2-methylpyrimidine → H+ + ADP + 4-Amino-2-methyl-5-phosphomethylpyrimidine  (cytosol)
   Genes: PP4782

170. ATP:4-amino-2-methyl-5-phosphomethylpyrimidine phosphotransferase (IR04030)
   ATP + 4-Amino-2-methyl-5-phosphomethylpyrimidine → 2-Methyl-4-amino-5-hydroxymethylpyrimidine diphosphate + ADP  (cytosol)
   Genes: PP4782

171. 2-Methyl-4-amino-5-hydroxymethylpyrimidine-diphosphate:4-methyl-5-(2-phosphoethyl)-thiazole2-methyl-4-aminopyridine-5-methenyltransferase (IR01834)
   H+ + 4-Methyl-5-(2-phosphoethyl)-thiazole + 2-Methyl-4-amino-5-hydroxymethylpyrimidine diphosphate → Pyrophosphate + Thiamin monophosphate  (cytosol)
   Genes: (PP4783) or (PP1348)

172. ATP:thiamin-phosphate phosphotransferase (RR00341)
   ATP + Thiamin monophosphate ⇌ ADP + Thiamin diphosphate  (cytosol)
   Genes: PP0519

173. phosphoribosylaminoimidazole carboxylase (ATP-dependent) (IR09315)
   ATP + Aminoimidazole ribotide + CO2 + H2O → Orthophosphate + 2 H+ + ADP + 1-(5-Phospho-D-ribosyl)-5-amino-4-imidazolecarboxylate  (cytosol)
   Genes: PP5335 and PP5336

174. 1-(5-Phosphoribosyl)-5-amino-4-carboxyimidazole:L-aspartate ligase(ADP-forming) (RR02510)
   ATP + 1-(5-Phospho-D-ribosyl)-5-amino-4-imidazolecarboxylate + L-Aspartate ⇌ 1-(5'-Phosphoribosyl)-5-amino-4-(N-succinocarboxamide)-imidazole + Orthophosphate + H+ + ADP  (cytosol)
   Genes: PP1240

175. 1-(5'-Phosphoribosyl)-5-amino-4-(N-succinocarboxamide)-imidazoleAMP-lyase (RR02499)
   1-(5'-Phosphoribosyl)-5-amino-4-(N-succinocarboxamide)-imidazole ⇌ Fumarate + 1-(5'-Phosphoribosyl)-5-amino-4-imidazolecarboxamide  (cytosol)
   Genes: PP4016

176. N6-(1,2-Dicarboxyethyl)AMP AMP-lyase (RR00704)
   N6-(1,2-Dicarboxyethyl)-AMP ⇌ AMP + Fumarate  (cytosol)
   Genes: PP4016

177. (S)-Malate hydro-lyase (RR00703)
   (S)-Malate ⇌ Fumarate + H2O  (cytosol)
   Genes: (PP1755) or (PP0897) or (PP0944)

178. Succinate:(acceptor) oxidoreductase (RR00219)
   Succinate + FAD ⇌ FADH2 + Fumarate  (cytosol)
   Genes: PP4190 and PP4191 and PP4192 and PP4193

179. (S)-Dihydroorotate:fumarate oxidoreductase (IR10379)
   (S)-Dihydroorotate + Fumarate → Succinate + Orotate  (cytosol)
   Genes: PP2095 Closed in the default model.

180. Succinyl-CoA:3-oxoadipate CoA-transferase (RR01725)
   Succinyl-CoA + 3-Oxoadipate ⇌ Succinate + 3-Oxoadipyl-CoA  (cytosol)
   Genes: (PP3951 and PP3952) or (PP3122 and PP3123)

181. Succinyl-CoA:3-oxo-acid CoA-transferase (RR00221)
   Acetoacetate + Succinyl-CoA ⇌ Succinate + Acetoacetyl-CoA  (cytosol)
   Genes: PP3123 and PP3122

182. Succinate:CoA ligase (ADP-forming) (RR00216)
   Succinate + ATP + CoA ⇌ Succinyl-CoA + Orthophosphate + ADP  (cytosol)
   Genes: PP4185 and PP4186

183. Succinyl-CoA:2,3,4,5-tetrahydropyridine-2-carboxylateN-succinyltransferase (IR02434)
   Succinyl-CoA + 2,3,4,5-Tetrahydrodipicolinate + H2O → N-Succinyl-2-L-amino-6-oxoheptanedioate + CoA  (cytosol)
   Genes: PP1530

184. Succinyl-CoA:L-homoserine O-succinyltransferase (IR00990)
   Succinyl-CoA + L-Homoserine → O-Succinyl-L-homoserine + CoA  (cytosol)
   Genes: PP5097

185. O-succinylhomoserine lyase (H2S) (IR10058)
   O-Succinyl-L-homoserine + Hydrogen sulfide → Succinate + L-Homocysteine + H+  (cytosol)
   Genes: PP2001

186. S-Adenosyl-L-homocysteine hydrolase (RR03514)
   S-Adenosyl-L-homocysteine + H2O ⇌ L-Homocysteine + Adenosine  (cytosol)

187. 5-Methyltetrahydropteroyltri-L-glutamate:L-homocysteineS-methyltransferase (IR02457)
   L-Homocysteine + 5-Methyltetrahydropteroyltri-L-glutamate → L-Methionine + Tetrahydropteroyltri-L-glutamate  (cytosol)
   Genes: PP2698 or PP4637

188. 5-Methyltetrahydrofolate:L-homocysteine S-methyltransferase (IR00599)
   L-Homocysteine + 5-Methyltetrahydrofolate → L-Methionine + Tetrahydrofolate  (cytosol)
   Genes: PP2375

189. Adenosine aminohydrolase (IR03708)
   H+ + Adenosine + H2O → Inosine + NH4+  (cytosol)
   Genes: PP0591

190. Inosine ribohydrolase (IR00985)
   Inosine + H2O → Hypoxanthine + D-Ribose  (cytosol)
   Genes: PP2460

191. ribokinase (IR08954)
   D-Ribose + ATP → H+ + D-Ribose 5-phosphate + ADP  (cytosol)
   Genes: PP2458